citral dimethyl acetal
Homo sapiens, Comparative Toxicogenomics Database, MeSH C000606134

Interactions in context:
- GNA15 protein results in increased susceptibility to citral dimethyl acetal (PMID 15598656)
- [GNA15 protein results in increased susceptibility to citral dimethyl acetal] which results in increased activity of OR1A1B protein (PMID 15598656)
